Curated chemical-gene interactions, Comparative Toxicogenomics Database
Organism: Psammomys obesus

Interactions in context:
- the compound inhibits the reaction [Hydrogen Peroxide results in increased activity of AKT1 protein] (PMID 26766292)
- the compound inhibits the reaction [Hydrogen Peroxide results in increased secretion of CCL2 protein] (PMID 26766292)
- the compound inhibits the reaction [Hydrogen Peroxide results in increased secretion of TNF protein] (PMID 26766292)

Effects on cell and tissue processes:
- the compound inhibits the reaction [Hydrogen Peroxide results in increased cell death], in Aorta, Fibroblasts, Cells, Cultured (PMID 26766292)
- the compound inhibits the reaction [Hydrogen Peroxide results in decreased cell population proliferation], in Aorta, Fibroblasts, Cells, Cultured (PMID 26766292)
- the compound inhibits the reaction [Hydrogen Peroxide results in increased lipid catabolic process], in Aorta, Fibroblasts, Cells, Cultured (PMID 26766292)
- the compound inhibits the reaction [Hydrogen Peroxide results in increased oncosis], in Aorta, Fibroblasts, Cells, Cultured (PMID 26766292)
- the compound inhibits the reaction [Hydrogen Peroxide results in increased protein oxidation], in Aorta, Fibroblasts, Cells, Cultured (PMID 26766292)

Compound: Quercetin (MeSH D011794)
